Reaction: H(+) + (+)-pinoresinol + NADPH = NADP(+) + (+)-lariciresinol
Mass and charge balanced.
Compounds:
- H(+) (MNXM1; mnx:PROTON), H, charge 1, SMILES [H+]
- (+)-pinoresinol (MNXM5999; chebi:40), C20H22O6, charge 0, SMILES COC1=C(O)C=CC([C@H]2OC[C@H]3[C@@H]2CO[C@@H]3C2=CC(OC)=C(O)C=C2)=C1
- NADPH (MNXM738702; chebi:57783), C21H26N7O17P3, charge -4, SMILES NC(=O)C1=CN([C@@H]2O[C@H](COP(=O)([O-])OP(=O)([O-])OC[C@H]3O[C@@H](N4C=NC5=C4N=CN=C5N)[C@H](OP(=O)([O-])[O-])[C@@H]3O)[C@@H](O)[C@H]2O)C=CC1
- NADP(+) (MNXM5; chebi:58349), C21H25N7O17P3, charge -3, SMILES NC(=O)C1=CC=C[N+]([C@@H]2O[C@H](COP(=O)([O-])OP(=O)([O-])OC[C@H]3O[C@@H](N4C=NC5=C4N=CN=C5N)[C@H](OP(=O)([O-])[O-])[C@@H]3O)[C@@H](O)[C@H]2O)=C1
- (+)-lariciresinol (MNXM738665; chebi:67246), C20H24O6, charge 0, SMILES COC1=CC(C[C@H]2CO[C@H](C3=CC(OC)=C(O)C=C3)[C@H]2CO)=CC=C1O

The same reaction in each source database:
- KEGG: Lariciresinol + NADP+ <=> (+)-Pinoresinol + NADPH + H+
- MetaCyc: (+)-lariciresinol + NADP+ <= (+)-pinoresinol + NADPH + H+
- Rhea: (+)-lariciresinol + NADP(+) = (+)-pinoresinol + NADPH + H(+)
- ModelSEED: NADP + (+)-lariciresinol = NADPH + H+ + (+)-Pinoresinol

Names: (+)-lariciresinol:NADP+ oxidoreductase; (+)-pinoresinol reductase; RXN-8678.c
EC numbers: 1.23.1.-; 1.23.1.1 ((+)-pinoresinol reductase)
Source identifiers: KEGG R10225, MetaCyc RXN-8678, Rhea 34419, ModelSEED rxn25063
MetaNetX MNXR113585
